Dopamine
Canis lupus familiaris, Comparative Toxicogenomics Database, MeSH D004298

Effects on cell and tissue processes:
- Dopamine results in increased cardiac muscle contraction, in Heart (PMID 240265)
- Dopamine results in increased regulation of blood pressure, in Blood Vessels (PMID 2858584)
- [Phenoxybenzamine co-treated with Dopamine] results in increased regulation of blood pressure, in Blood Vessels (PMID 2858584)
- Terazosin inhibits the reaction [Dopamine results in increased regulation of blood pressure], in Blood Vessels (PMID 2858584)
- Yohimbine inhibits the reaction [Dopamine results in increased regulation of blood pressure], in Blood Vessels (PMID 2858584)
- Dopamine results in increased regulation of heart rate, in Heart (PMID 6700252)
- Dopamine promotes the reaction [Oxygen deficiency results in increased vasoconstriction], in Lung (PMID 5634)
- Dopamine results in increased vasoconstriction, in Lung (PMID 5634)
- Dopamine results in increased vasoconstriction, in Pancreas (PMID 838228)
- Phentolamine inhibits the reaction [Dopamine promotes the reaction [Oxygen deficiency results in increased vasoconstriction]], in Lung (PMID 5634)
- Dopamine results in increased vasodilation, in Pancreas (PMID 838228)
- Dopamine results in increased vasodilation, in Kidney, Blood Vessels (PMID 2858584)
- Dopamine results in increased vasodilation, in Mesentery, Blood Vessels (PMID 2858584)
- Haloperidol inhibits the reaction [Dopamine results in increased vasodilation], in Pancreas (PMID 838228)
- Sulpiride inhibits the reaction [Dopamine results in increased vasodilation], in Kidney, Blood Vessels (PMID 2858584)
- Sulpiride inhibits the reaction [Dopamine results in increased vasodilation], in Mesentery, Blood Vessels (PMID 2858584)
